BUD28 (SGD:S000004052)
GO-CAM causal activity model. Organism: Saccharomyces cerevisiae S288C.

Annotated activities:
- BUD28 acts in cellular bud site selection [PMID 11452010]
- BUD28 has no recorded molecular function [GO_REF:0000015]
Other statements:
- BUD28 has no recorded location [GO_REF:0000015]